ASP3-2 (SGD:S000004147)
Organism: Saccharomyces cerevisiae S288C
Type: Gene Ontology causal activity model

Annotated activities:
- ASP3-2 has asparaginase activity [direct assay: PMID 238936]
- ASP3-2 acts in L-asparagine catabolic process [direct assay: PMID 3042786]
- ASP3-2 acts in cellular response to nitrogen starvation [direct assay: PMID 3042786]
Other statements:
- ASP3-2 (located in cell wall-bounded periplasmic space) [direct assay: PMID 238936]